Holin V Superfamily (Transporter Classification Database)
=========================================================

Reddy, B.L. and M.H. Saier, Jr. (2013). Topological and phylogenetic analyses of bacterial holin families and superfamilies. Biochim. Biophys. Acta. 1828: 2654-2671.
1.E.21 - The Listeria Phage A118 Holin (Hol118) Family
1.E.29 - The Holin Hol44 (Hol44) Family